MNXR150994: protein arginine kinase

Reaction: Protein-L-arginine + ATP = ADP + N(omega)-phospho-L-arginine residue
Not balanced or not checked.
EC numbers: 2.7.14.1 (protein arginine kinase)

The same reaction in each source database:
- MetaCyc RXN8J2-140: a [protein]-L-arginine + ATP => a [protein]-Nomega-phospho-L-arginine + ADP + H+
